The Viral Pore-forming Membrane Fusion Protein-1 (VMFP1) Family (TC 1.G.1)

Transporter Classification Database family. Class 1: Channels/Pores; subclass 1.G: Viral Fusion Pores. Superfamily: Membrane Fusion Pore (MFP) Superfamily. 7 transport systems.

1.G.1.1.1  The Influenza Virus (Class I) Haemagglutinin (HA) (560aas; HA1-S-S-HA2)virusHA of Influenza virus (Q1W0T1)
Substrates: molecule
Protein: Q1W0T1 - Hemagglutinin - Influenza A virus (A/chicken/Cheongju/ADL0401/2004(H9N2)) - 1 TMS - Virion membrane / Single-pass type I membrane protein
Pfam: PF00509

1.G.1.1.2  Influenza B/Hong Kong hemagglutinin/fusion protein precursor of 582 aas.
Example: Polyprotein of Influenza B/Hong Kong [Viruses]
Substrates: molecule
Protein: Q84097 - Influenza B/Hong Kong/8/73 hemagglutinin (HA) (seg 4) RNA, complete cds - Influenza B virus - 1 TMS - Virion membrane / Single-pass type I membrane protein

1.G.1.1.3  Hemagglutinin (partial) of 172 aas. The 3-d structure bound to a fusion inhibitor has been determined (PDB 3EYM). Several other structures of these and other peptides have also been determined (Apellániz et al. 2014). From the C-terminal part of 1.G.1.1.1 bearing a C-terminal TMS.
Example: Hemagglutinin of human influenza virus (fragment) [Viruses (Orthomyxoviridae)]
Substrates: molecule
Protein: C6Y7W4 - Hemagglutinin - Influenza A virus (A/blue-winged teal/North Dakota/Sg-00747/2008(H3N8)) - 1 TMS

1.G.1.1.4  H5 influenza virus haemagllutinin fusion protein of 568 aas and 2 TMSs, N- and C-terminal (Kononova et al. 2017).
Example: H5 of Influenza A virus (A/Duck/Hong Kong)
Protein: Q8JN88 - Hemagglutinin - Influenza A virus (A/Duck/Hong Kong/380.5/2001(H5N1)) - 3 TMS - Host apical cell membrane / Single-pass type I membrane protein

1.G.1.1.5  H1 influenza virus haemagllutinin fusion protein of 566 aas and 2 TMSs, N- and C-terminal (Kononova et al. 2017).
Example: H1 of Influenza A virus (A/Turkey/MO/24093/99(H1N2))
Protein: Q8QPY3 - Hemagglutinin - Influenza A virus (A/Turkey/MO/24093/99(H1N2)) - 1 TMS - Host apical cell membrane / Single-pass type I membrane protein

1.G.1.1.6  Influenza A virus A fusion protein of 562 aas and 2 TMSs at the N- and C-termini. The membrane-bound configuration and lipid perturbing effects of hemagglutinin subunit 2 N-terminushave been studied by computer simulations (Michalski and Setny 2022).
Example: Fusion protein of influenzae A/mallard/Maryland
Protein: AMQ26458.1 - hemagglutinin - Influenza A virus (A/mallard/Maryland/10OS118/2010(H2N3)) - 1 TMS

1.G.1.1.7  Influenza A hemagglutinin of 562 aas. Hemagglutinin of Influenza A, but not of Influenza B and C viruses is acylated by ZDHHC2, 8, 15 and 20.
Example: Hemagglutinin of Influenza A virus (A/Ann Arbor/7/1967(H2N2))
Protein: AFV53227.1 - hemagglutinin - Influenza A virus (A/Ann Arbor/7/1967(H2N2)) - 1 TMS